Mevalonic Aciduria (SMP0000510, PW000486)

Organism: Homo sapiens
Category: Metabolite Pathway / Disease

Summary
Mevalonic aciduria, also called MVA, is an extremely rare inherited inborn error of metabolism (IEM) and an autosomal recessive disorder caused by a defective mevalonate kinase gene. It is manifested by high levels of mevalonic acid in the urine and other body fluids. Approximately 30 patients with mevalonic aciduria (MVA) have been reported worldwide. MVA is classified as a disorder of branched-chain organic acid metabolism because the substrate for the reaction with mevalonate kinase, HMG-CoA, is a product of leucine catabolism. Mevalonate kinase is an enzyme that plays a critical role in the synthesis of cholesterol, ubiquinone for the electron transport chain, and dolichol for the synthesis of the oligosaccharides for glycoproteins. MVA is also considered a disorder of cholesterol metabolism and isoprenoid biosynthesis. Affected individuals have short stature, psychomotor retardation, progressive cerebellar ataxia, febrile crises, hepatosplenomegaly, lymphadenopathy, arthralgia, and skin rashes. Individuals also exhibit dysmorphic features and progressive visual impairment. Life expectancy with individuals with MVA is relatively short and death may occur from infancy to late childhood. MVA is one of two types of mevalonate kinase deficiency. MVA is the most severe type while the less severe type is called hyperimmunoglobulinemia D syndrome (HIDS).

Proteins
Squalene monooxygenase (SQLE, Q14534); Lysosomal acid lipase/cholesteryl ester hydrolase (LIPA, P38571); Sterol O-acyltransferase 1 (SOAT1, P35610); Acetyl-CoA acetyltransferase, cytosolic (ACAT2, Q9BWD1); Lanosterol 14-alpha demethylase (CYP51A1, Q16850); Sterol-4-alpha-carboxylate 3-dehydrogenase, decarboxylating (NSDHL, Q15738); Squalene synthase (FDFT1, P37268); Methylsterol monooxygenase 1 (MSMO1, Q15800); Delta(14)-sterol reductase (TM7SF2, O76062); Lathosterol oxidase (SC5D, O75845); Lanosterol synthase (LSS, P48449); 3-keto-steroid reductase (HSD17B7, P56937); Farnesyl pyrophosphate synthase (FDPS, P14324); Geranylgeranyl pyrophosphate synthase (GGPS1, O95749); Mevalonate kinase (MVK, Q03426); Isopentenyl-diphosphate Delta-isomerase 1 (IDI1, Q13907); 3-beta-hydroxysteroid-Delta(8),Delta(7)-isomerase (EBP, Q15125); Delta(24)-sterol reductase (DHCR24, Q15392); Phosphomevalonate kinase (PMVK, Q15126); Diphosphomevalonate decarboxylase (MVD, P53602); 3-hydroxy-3-methylglutaryl-coenzyme A reductase (HMGCR, P04035)

Metabolites
(S)-2,3-Epoxysqualene; (S)-5-Diphosphomevalonic acid; 24,25-Dihydrolanosterol; 3-Hydroxy-3-methylglutaryl-CoA; 3-Keto-4-methylzymosterol; 4,4-Dimethyl-5a-cholesta-8,24-dien-3-b-ol; 4,4-Dimethyl-5a-cholesta-8-en-3b-ol; 4,4-Dimethylcholesta-8,14,24-trienol; 4a-Methylzymosterol; 4a-Methylzymosterol-4-carboxylic acid; 5a-Cholest-8-en-3b-ol; 5a-Cholesta-7,24-dien-3b-ol; 7-Dehydrocholesterol; 7-Dehydrodesmosterol; 8-Dehydrocholesterol; Acetoacetyl-CoA; Acetyl-CoA; Adenosine diphosphate; Adenosine triphosphate; Carbon dioxide; Cholesterol; Cholesterol Ester; Coenzyme A; Desmosterol; Dimethylallylpyrophosphate; Farnesyl pyrophosphate; Fatty acid; Formic acid; Geranyl-PP; Isopentenyl pyrophosphate; Lanosterol; Lathosterol; Mevalonic acid; Mevalonic acid-5P; NADP; NADPH; Oxygen; Phosphate; Pyrophosphate; Squalene; Vitamin D3; Water; Zymosterol intermediate 2

Reactions and transport
1. 2 Acetyl-CoA <=> Acetoacetyl-CoA + Coenzyme A; enzyme: Acetyl-CoA acetyltransferase, cytosolic (ACAT2); EC 2.3.1.9; in Cytoplasm
2. Water + Acetoacetyl-CoA + Acetyl-CoA => 3-Hydroxy-3-methylglutaryl-CoA + Coenzyme A; in Cytoplasm
3. 3-Hydroxy-3-methylglutaryl-CoA + NADPH => NADP + Mevalonic acid + Coenzyme A; enzyme: 3-hydroxy-3-methylglutaryl-coenzyme A reductase (HMGCR); EC 1.1.1.34; in Endoplasmic Reticulum
4. Adenosine triphosphate + Mevalonic acid => Mevalonic acid-5P + Adenosine diphosphate; enzyme: Mevalonate kinase (MVK); EC 2.7.1.36; in Cytoplasm
5. Adenosine triphosphate + Mevalonic acid-5P => (S)-5-Diphosphomevalonic acid + Adenosine diphosphate; enzyme: Phosphomevalonate kinase (PMVK); EC 2.7.4.2; in Peroxisome
6. Adenosine triphosphate + (S)-5-Diphosphomevalonic acid => Carbon dioxide + Isopentenyl pyrophosphate + Adenosine diphosphate + Phosphate; enzyme: Diphosphomevalonate decarboxylase (MVD); EC 4.1.1.33; in Cytoplasm
7. Isopentenyl pyrophosphate <=> Dimethylallylpyrophosphate; enzyme: Isopentenyl-diphosphate Delta-isomerase 1 (IDI1); EC 5.3.3.2; in Peroxisome
8. Dimethylallylpyrophosphate + Isopentenyl pyrophosphate => Geranyl-PP + Pyrophosphate; enzyme: Farnesyl pyrophosphate synthase (FDPS), Geranylgeranyl pyrophosphate synthase (GGPS1); in Cytoplasm
9. Isopentenyl pyrophosphate + Geranyl-PP => Farnesyl pyrophosphate + Pyrophosphate; enzyme: Geranylgeranyl pyrophosphate synthase (GGPS1), Farnesyl pyrophosphate synthase (FDPS); in Cytoplasm
10. 2 Farnesyl pyrophosphate + NADPH => Squalene + 2 Pyrophosphate + NADP; enzyme: Squalene synthase (FDFT1); EC 2.5.1.21; in Endoplasmic Reticulum Membrane
11. Oxygen + Squalene + NADPH => Water + (S)-2,3-Epoxysqualene + NADP; enzyme: Squalene monooxygenase (SQLE); EC 1.14.13.132; in Endoplasmic Reticulum Membrane
12. (S)-2,3-Epoxysqualene => Lanosterol; enzyme: Lanosterol synthase (LSS); EC 5.4.99.7; in Cytoplasm
13. Lanosterol + NADPH <=> 24,25-Dihydrolanosterol + NADP; enzyme: Delta(24)-sterol reductase (DHCR24); EC 1.3.1.72; in Endoplasmic Reticulum Membrane
14. Lanosterol + 3 Oxygen + 3 NADPH => 4 Water + Formic acid + 4,4-Dimethylcholesta-8,14,24-trienol + 3 NADP; enzyme: Lanosterol 14-alpha demethylase (CYP51A1); EC 1.14.13.70; in Endoplasmic Reticulum Membrane
15. NADPH + 4,4-Dimethylcholesta-8,14,24-trienol => 4,4-Dimethyl-5a-cholesta-8,24-dien-3-b-ol + NADP; enzyme: Delta(14)-sterol reductase (TM7SF2); EC 1.3.1.70; in Endoplasmic Reticulum Membrane
16. 4,4-Dimethyl-5a-cholesta-8,24-dien-3-b-ol + 3 Oxygen + 3 NADPH => 4 Water + 4a-Methylzymosterol-4-carboxylic acid + 3 NADP; enzyme: Methylsterol monooxygenase 1 (MSMO1); EC 1.14.13.72; in Endoplasmic Reticulum Membrane
17. 4a-Methylzymosterol-4-carboxylic acid + NADP => Carbon dioxide + NADPH + 3-Keto-4-methylzymosterol; enzyme: Sterol-4-alpha-carboxylate 3-dehydrogenase, decarboxylating (NSDHL); EC 1.1.1.170; in Endoplasmic Reticulum Membrane
18. NADPH + 3-Keto-4-methylzymosterol => 4a-Methylzymosterol + NADP; enzyme: 3-keto-steroid reductase (HSD17B7); in Endoplasmic Reticulum Membrane
19. 4a-Methylzymosterol => Zymosterol intermediate 2; spontaneous; in Cytoplasm
20. Zymosterol intermediate 2 + NADPH => 5a-Cholest-8-en-3b-ol + NADP; enzyme: Delta(24)-sterol reductase (DHCR24); EC 1.3.1.72; in Endoplasmic Reticulum Membrane
21. Zymosterol intermediate 2 => 5a-Cholesta-7,24-dien-3b-ol; enzyme: 3-beta-hydroxysteroid-Delta(8),Delta(7)-isomerase (EBP); EC 5.3.3.5; in Endoplasmic Reticulum Membrane
22. 5a-Cholesta-7,24-dien-3b-ol + NADPH <=> Lathosterol + NADP; enzyme: Delta(24)-sterol reductase (DHCR24); EC 1.3.1.72; in Endoplasmic Reticulum Membrane
23. Oxygen + Lathosterol + NADPH <=> 2 Water + 7-Dehydrocholesterol + NADP; enzyme: Lathosterol oxidase (SC5D); EC 1.14.21.6; in Endoplasmic Reticulum Membrane
24. 7-Dehydrocholesterol => Vitamin D3; spontaneous; in Cytoplasm
25. 7-Dehydrocholesterol => 8-Dehydrocholesterol; spontaneous; in Cytoplasm
26. NADPH + 7-Dehydrocholesterol => Cholesterol + NADP; enzyme: 3-beta-hydroxysteroid-Delta(8),Delta(7)-isomerase (EBP); EC 5.3.3.5; in Endoplasmic Reticulum Membrane
27. Cholesterol + Fatty acid => Water + Cholesterol Ester; enzyme: Sterol O-acyltransferase 1 (SOAT1) in Peroxisome, Lysosomal acid lipase/cholesteryl ester hydrolase (LIPA); EC 3.1.1.13; in Lysosome
28. Lathosterol => 5a-Cholest-8-en-3b-ol; enzyme: 3-beta-hydroxysteroid-Delta(8),Delta(7)-isomerase (EBP); EC 5.3.3.5; in Endoplasmic Reticulum Membrane
29. 5a-Cholesta-7,24-dien-3b-ol => 7-Dehydrodesmosterol; in Cytoplasm
30. 7-Dehydrodesmosterol + NADPH <=> 7-Dehydrocholesterol + NADP; enzyme: Delta(24)-sterol reductase (DHCR24); EC 1.3.1.72; in Endoplasmic Reticulum Membrane
31. 7-Dehydrodesmosterol => Desmosterol; in Cytoplasm
32. Desmosterol + NADPH <=> Cholesterol + NADP; enzyme: Delta(24)-sterol reductase (DHCR24); EC 1.3.1.72; in Endoplasmic Reticulum Membrane
33. 4,4-Dimethyl-5a-cholesta-8,24-dien-3-b-ol + NADPH => 4,4-Dimethyl-5a-cholesta-8-en-3b-ol + NADP; enzyme: Delta(24)-sterol reductase (DHCR24); EC 1.3.1.72; in Endoplasmic Reticulum Membrane

Linked pathways
Butyrate Metabolism (SMP0000073) via Acetoacetyl-CoA; Valine, Leucine, and Isoleucine Degradation (SMP0000032) via Acetyl-CoA; Bile Acid Biosynthesis (SMP0000035) via Cholesterol; Fatty Acid Metabolism (SMP0000051) via Acetyl-CoA; Tryptophan Metabolism (SMP0000063) via Acetyl-CoA; Pyruvate Metabolism (SMP0000060) via Acetoacetyl-CoA, Acetyl-CoA; Steroidogenesis (SMP0000130) via Cholesterol

References
PMID 16722536, PMID 12602122, PMID 7911016, PMID 14702039, PMID 14574404, PMID 1358203